Organism: Bacillus subtilis 168
Source: DBTBS 4.1

Genes
Genes Synonyms Direction Genome position Function COG ID
xynP xynC, ynaJ + 1887352..1888743 COG2211G
xynB ynaK + 1888774..1890375 COG3507G

Operon evidence: Genome analysis; downstream gene is on the opposite strand
Reference: Hastrup S: Genetics and Biotechnology of Bacilli Vol. 2: pp. 79-83 (1988)

Promoters

Binding factor Regulation Location Absolute position Binding seq.(cis-element) Experimental evidence
CcpA Negative +219:+242 1887249..1887272 TGTTTTGAAAGCGCTTTTATAAAA Lindner C, et al. (1994): DB HB HM RG
Galinier A, et al. (1999): DP RG FT
SigA Promoter -47:+11 1886984..1887041 CTGAAAAAGATGTTGAAAAAGTCGAAAGGATTTTATAATATTAAGTCAAGTTAGTTTG Hastrup S (1988): Genetics and biotechnology of Bacilli, vol.2 p.79-83: S1
Galinier A, et al. (1999): PE DP
XylR Negative -3:+35 1887028..1887065 GTCAAGTTAGTTTGTTTGATCAACAAACTAATGAAATG Hastrup S (1988): Genetics and biotechnology of Bacilli, vol.2 p.79-83: ND
Kreuzer P, et al. (1989): HM
Galinier A, et al. (1999): RG

Terminator

Terminator sequence Absolute position Position from stop codon Free energy [kcal/mol] Downstream of
TTGCACATGAAAAAGGAGATTTCTATTTTAGAACTCCTTTTTCATATGAGAA
              >>>>>>>>>>>   <<<<<<<<<
1890391..1890413
16..38
-10.3
xynB

Regulated operon: xynPB
